# Glycerol-3-phosphate dehydrogenase [NAD+], cytoplasmic (gene GPD1, UniProt Q5EA88, BMDBP00931) (part 12 of 47)

Organism: Bos taurus

## Pathways
Cardiolipin Biosynthesis CL(18:2(9Z,12Z)/20:4(5Z,8Z,11Z,14Z)/22:6(4Z,7Z,10Z,13Z,16Z,19Z)/18:2(9Z,12Z)) (SMP0079672); Cardiolipin Biosynthesis CL(18:2(9Z,12Z)/20:4(5Z,8Z,11Z,14Z)/22:6(4Z,7Z,10Z,13Z,16Z,19Z)/20:4(5Z,8Z,11Z,14Z)) (SMP0079673); Cardiolipin Biosynthesis CL(18:2(9Z,12Z)/20:4(5Z,8Z,11Z,14Z)/22:6(4Z,7Z,10Z,13Z,16Z,19Z)/22:6(4Z,7Z,10Z,13Z,16Z,19Z)) (SMP0079674); Cardiolipin Biosynthesis CL(18:2(9Z,12Z)/20:4(8Z,11Z,14Z,17Z)/20:4(8Z,11Z,14Z,17Z)/20:4(8Z,11Z,14Z,17Z)) (SMP0079675); Cardiolipin Biosynthesis CL(18:2(9Z,12Z)/22:5(4Z,7Z,10Z,13Z,16Z)/18:2(9Z,12Z)/22:5(4Z,7Z,10Z,13Z,16Z)) (SMP0079676); Cardiolipin Biosynthesis CL(18:2(9Z,12Z)/22:5(4Z,7Z,10Z,13Z,16Z)/18:2(9Z,12Z)/22:5(7Z,10Z,13Z,16Z,19Z)) (SMP0079677); Cardiolipin Biosynthesis CL(18:2(9Z,12Z)/22:5(4Z,7Z,10Z,13Z,16Z)/18:2(9Z,12Z)/22:6(4Z,7Z,10Z,13Z,16Z,19Z)) (SMP0079678); Cardiolipin Biosynthesis CL(18:2(9Z,12Z)/22:5(4Z,7Z,10Z,13Z,16Z)/20:4(5Z,8Z,11Z,14Z)/18:2(9Z,12Z)) (SMP0079679); Cardiolipin Biosynthesis CL(18:2(9Z,12Z)/22:5(4Z,7Z,10Z,13Z,16Z)/20:4(5Z,8Z,11Z,14Z)/20:4(5Z,8Z,11Z,14Z)) (SMP0079680); Cardiolipin Biosynthesis CL(18:2(9Z,12Z)/22:5(4Z,7Z,10Z,13Z,16Z)/20:4(5Z,8Z,11Z,14Z)/22:5(4Z,7Z,10Z,13Z,16Z)) (SMP0079681); Cardiolipin Biosynthesis CL(18:2(9Z,12Z)/22:5(4Z,7Z,10Z,13Z,16Z)/20:4(5Z,8Z,11Z,14Z)/22:5(7Z,10Z,13Z,16Z,19Z)) (SMP0079682); Cardiolipin Biosynthesis CL(18:2(9Z,12Z)/22:5(4Z,7Z,10Z,13Z,16Z)/22:5(4Z,7Z,10Z,13Z,16Z)/16:0) (SMP0079683); Cardiolipin Biosynthesis CL(18:2(9Z,12Z)/22:5(4Z,7Z,10Z,13Z,16Z)/22:5(4Z,7Z,10Z,13Z,16Z)/16:1(9Z)) (SMP0079684); Cardiolipin Biosynthesis CL(18:2(9Z,12Z)/22:5(4Z,7Z,10Z,13Z,16Z)/22:5(4Z,7Z,10Z,13Z,16Z)/18:0) (SMP0079685); Cardiolipin Biosynthesis CL(18:2(9Z,12Z)/22:5(4Z,7Z,10Z,13Z,16Z)/22:5(4Z,7Z,10Z,13Z,16Z)/18:1(11Z)) (SMP0079686); Cardiolipin Biosynthesis CL(18:2(9Z,12Z)/22:5(4Z,7Z,10Z,13Z,16Z)/22:5(4Z,7Z,10Z,13Z,16Z)/18:1(9Z)) (SMP0079687); Cardiolipin Biosynthesis CL(18:2(9Z,12Z)/22:5(4Z,7Z,10Z,13Z,16Z)/22:5(4Z,7Z,10Z,13Z,16Z)/18:2(9Z,12Z)) (SMP0079688); Cardiolipin Biosynthesis CL(18:2(9Z,12Z)/22:5(4Z,7Z,10Z,13Z,16Z)/22:5(4Z,7Z,10Z,13Z,16Z)/20:4(5Z,8Z,11Z,14Z)) (SMP0079689); Cardiolipin Biosynthesis CL(18:2(9Z,12Z)/22:5(4Z,7Z,10Z,13Z,16Z)/22:5(4Z,7Z,10Z,13Z,16Z)/22:5(4Z,7Z,10Z,13Z,16Z)) (SMP0079690); Cardiolipin Biosynthesis CL(18:2(9Z,12Z)/22:5(4Z,7Z,10Z,13Z,16Z)/22:5(4Z,7Z,10Z,13Z,16Z)/22:5(7Z,10Z,13Z,16Z,19Z)) (SMP0079691); Cardiolipin Biosynthesis CL(18:2(9Z,12Z)/22:5(4Z,7Z,10Z,13Z,16Z)/22:5(4Z,7Z,10Z,13Z,16Z)/22:6(4Z,7Z,10Z,13Z,16Z,19Z)) (SMP0079692); Cardiolipin Biosynthesis CL(18:2(9Z,12Z)/22:5(4Z,7Z,10Z,13Z,16Z)/22:5(7Z,10Z,13Z,16Z,19Z)/16:0) (SMP0079693); Cardiolipin Biosynthesis CL(18:2(9Z,12Z)/22:5(4Z,7Z,10Z,13Z,16Z)/22:5(7Z,10Z,13Z,16Z,19Z)/16:1(9Z)) (SMP0079694); Cardiolipin Biosynthesis CL(18:2(9Z,12Z)/22:5(4Z,7Z,10Z,13Z,16Z)/22:5(7Z,10Z,13Z,16Z,19Z)/18:0) (SMP0079695); Cardiolipin Biosynthesis CL(18:2(9Z,12Z)/22:5(4Z,7Z,10Z,13Z,16Z)/22:5(7Z,10Z,13Z,16Z,19Z)/18:1(11Z)) (SMP0079696); Cardiolipin Biosynthesis CL(18:2(9Z,12Z)/22:5(4Z,7Z,10Z,13Z,16Z)/22:5(7Z,10Z,13Z,16Z,19Z)/18:1(9Z)) (SMP0079697); Cardiolipin Biosynthesis CL(18:2(9Z,12Z)/22:5(4Z,7Z,10Z,13Z,16Z)/22:5(7Z,10Z,13Z,16Z,19Z)/18:2(9Z,12Z)) (SMP0079698); Cardiolipin Biosynthesis CL(18:2(9Z,12Z)/22:5(4Z,7Z,10Z,13Z,16Z)/22:5(7Z,10Z,13Z,16Z,19Z)/20:4(5Z,8Z,11Z,14Z)) (SMP0079699); Cardiolipin Biosynthesis CL(18:2(9Z,12Z)/22:5(4Z,7Z,10Z,13Z,16Z)/22:5(7Z,10Z,13Z,16Z,19Z)/22:5(4Z,7Z,10Z,13Z,16Z)) (SMP0079700); Cardiolipin Biosynthesis CL(18:2(9Z,12Z)/22:5(4Z,7Z,10Z,13Z,16Z)/22:5(7Z,10Z,13Z,16Z,19Z)/22:5(7Z,10Z,13Z,16Z,19Z)) (SMP0079701); Cardiolipin Biosynthesis CL(18:2(9Z,12Z)/22:5(4Z,7Z,10Z,13Z,16Z)/22:5(7Z,10Z,13Z,16Z,19Z)/22:6(4Z,7Z,10Z,13Z,16Z,19Z)) (SMP0079702); Cardiolipin Biosynthesis CL(18:2(9Z,12Z)/22:5(4Z,7Z,10Z,13Z,16Z)/22:6(4Z,7Z,10Z,13Z,16Z,19Z)/18:2(9Z,12Z)) (SMP0079703); Cardiolipin Biosynthesis CL(18:2(9Z,12Z)/22:5(4Z,7Z,10Z,13Z,16Z)/22:6(4Z,7Z,10Z,13Z,16Z,19Z)/22:5(4Z,7Z,10Z,13Z,16Z)) (SMP0079704); Cardiolipin Biosynthesis CL(18:2(9Z,12Z)/22:5(4Z,7Z,10Z,13Z,16Z)/22:6(4Z,7Z,10Z,13Z,16Z,19Z)/22:5(7Z,10Z,13Z,16Z,19Z)) (SMP0079705); Cardiolipin Biosynthesis CL(18:2(9Z,12Z)/22:5(4Z,7Z,10Z,13Z,16Z)/22:6(4Z,7Z,10Z,13Z,16Z,19Z)/22:6(4Z,7Z,10Z,13Z,16Z,19Z)) (SMP0079706); Cardiolipin Biosynthesis CL(18:2(9Z,12Z)/22:5(7Z,10Z,13Z,16Z,19Z)/18:2(9Z,12Z)/22:5(7Z,10Z,13Z,16Z,19Z)) (SMP0079707); Cardiolipin Biosynthesis CL(18:2(9Z,12Z)/22:5(7Z,10Z,13Z,16Z,19Z)/18:2(9Z,12Z)/22:6(4Z,7Z,10Z,13Z,16Z,19Z)) (SMP0079708); Cardiolipin Biosynthesis CL(18:2(9Z,12Z)/22:5(7Z,10Z,13Z,16Z,19Z)/20:4(5Z,8Z,11Z,14Z)/18:2(9Z,12Z)) (SMP0079709); Cardiolipin Biosynthesis CL(18:2(9Z,12Z)/22:5(7Z,10Z,13Z,16Z,19Z)/20:4(5Z,8Z,11Z,14Z)/20:4(5Z,8Z,11Z,14Z)) (SMP0079710); Cardiolipin Biosynthesis CL(18:2(9Z,12Z)/22:5(7Z,10Z,13Z,16Z,19Z)/20:4(5Z,8Z,11Z,14Z)/22:5(4Z,7Z,10Z,13Z,16Z)) (SMP0079711); Cardiolipin Biosynthesis CL(18:2(9Z,12Z)/22:5(7Z,10Z,13Z,16Z,19Z)/20:4(5Z,8Z,11Z,14Z)/22:5(7Z,10Z,13Z,16Z,19Z)) (SMP0079712); Cardiolipin Biosynthesis CL(18:2(9Z,12Z)/22:5(7Z,10Z,13Z,16Z,19Z)/22:5(4Z,7Z,10Z,13Z,16Z)/16:0) (SMP0079713); Cardiolipin Biosynthesis CL(18:2(9Z,12Z)/22:5(7Z,10Z,13Z,16Z,19Z)/22:5(4Z,7Z,10Z,13Z,16Z)/16:1(9Z)) (SMP0079714); Cardiolipin Biosynthesis CL(18:2(9Z,12Z)/22:5(7Z,10Z,13Z,16Z,19Z)/22:5(4Z,7Z,10Z,13Z,16Z)/18:0) (SMP0079715); Cardiolipin Biosynthesis CL(18:2(9Z,12Z)/22:5(7Z,10Z,13Z,16Z,19Z)/22:5(4Z,7Z,10Z,13Z,16Z)/18:1(11Z)) (SMP0079716); Cardiolipin Biosynthesis CL(18:2(9Z,12Z)/22:5(7Z,10Z,13Z,16Z,19Z)/22:5(4Z,7Z,10Z,13Z,16Z)/18:1(9Z)) (SMP0079717); Cardiolipin Biosynthesis CL(18:2(9Z,12Z)/22:5(7Z,10Z,13Z,16Z,19Z)/22:5(4Z,7Z,10Z,13Z,16Z)/18:2(9Z,12Z)) (SMP0079718); Cardiolipin Biosynthesis CL(18:2(9Z,12Z)/22:5(7Z,10Z,13Z,16Z,19Z)/22:5(4Z,7Z,10Z,13Z,16Z)/20:4(5Z,8Z,11Z,14Z)) (SMP0079719); Cardiolipin Biosynthesis CL(18:2(9Z,12Z)/22:5(7Z,10Z,13Z,16Z,19Z)/22:5(4Z,7Z,10Z,13Z,16Z)/22:5(4Z,7Z,10Z,13Z,16Z)) (SMP0079720); Cardiolipin Biosynthesis CL(18:2(9Z,12Z)/22:5(7Z,10Z,13Z,16Z,19Z)/22:5(4Z,7Z,10Z,13Z,16Z)/22:5(7Z,10Z,13Z,16Z,19Z)) (SMP0079721); Cardiolipin Biosynthesis CL(18:2(9Z,12Z)/22:5(7Z,10Z,13Z,16Z,19Z)/22:5(4Z,7Z,10Z,13Z,16Z)/22:6(4Z,7Z,10Z,13Z,16Z,19Z)) (SMP0079722); Cardiolipin Biosynthesis CL(18:2(9Z,12Z)/22:5(7Z,10Z,13Z,16Z,19Z)/22:5(7Z,10Z,13Z,16Z,19Z)/16:0) (SMP0079723); Cardiolipin Biosynthesis CL(18:2(9Z,12Z)/22:5(7Z,10Z,13Z,16Z,19Z)/22:5(7Z,10Z,13Z,16Z,19Z)/16:1(9Z)) (SMP0079724); Cardiolipin Biosynthesis CL(18:2(9Z,12Z)/22:5(7Z,10Z,13Z,16Z,19Z)/22:5(7Z,10Z,13Z,16Z,19Z)/18:0) (SMP0079725); Cardiolipin Biosynthesis CL(18:2(9Z,12Z)/22:5(7Z,10Z,13Z,16Z,19Z)/22:5(7Z,10Z,13Z,16Z,19Z)/18:1(11Z)) (SMP0079726); Cardiolipin Biosynthesis CL(18:2(9Z,12Z)/22:5(7Z,10Z,13Z,16Z,19Z)/22:5(7Z,10Z,13Z,16Z,19Z)/18:1(9Z)) (SMP0079727); Cardiolipin Biosynthesis CL(18:2(9Z,12Z)/22:5(7Z,10Z,13Z,16Z,19Z)/22:5(7Z,10Z,13Z,16Z,19Z)/18:2(9Z,12Z)) (SMP0079728); Cardiolipin Biosynthesis CL(18:2(9Z,12Z)/22:5(7Z,10Z,13Z,16Z,19Z)/22:5(7Z,10Z,13Z,16Z,19Z)/20:4(5Z,8Z,11Z,14Z)) (SMP0079729); Cardiolipin Biosynthesis CL(18:2(9Z,12Z)/22:5(7Z,10Z,13Z,16Z,19Z)/22:5(7Z,10Z,13Z,16Z,19Z)/22:5(4Z,7Z,10Z,13Z,16Z)) (SMP0079730); Cardiolipin Biosynthesis CL(18:2(9Z,12Z)/22:5(7Z,10Z,13Z,16Z,19Z)/22:5(7Z,10Z,13Z,16Z,19Z)/22:5(7Z,10Z,13Z,16Z,19Z)) (SMP0079731); Cardiolipin Biosynthesis CL(18:2(9Z,12Z)/22:5(7Z,10Z,13Z,16Z,19Z)/22:5(7Z,10Z,13Z,16Z,19Z)/22:6(4Z,7Z,10Z,13Z,16Z,19Z)) (SMP0079732); Cardiolipin Biosynthesis CL(18:2(9Z,12Z)/22:5(7Z,10Z,13Z,16Z,19Z)/22:6(4Z,7Z,10Z,13Z,16Z,19Z)/18:2(9Z,12Z)) (SMP0079733); Cardiolipin Biosynthesis CL(18:2(9Z,12Z)/22:5(7Z,10Z,13Z,16Z,19Z)/22:6(4Z,7Z,10Z,13Z,16Z,19Z)/22:5(4Z,7Z,10Z,13Z,16Z)) (SMP0079734); Cardiolipin Biosynthesis CL(18:2(9Z,12Z)/22:5(7Z,10Z,13Z,16Z,19Z)/22:6(4Z,7Z,10Z,13Z,16Z,19Z)/22:5(7Z,10Z,13Z,16Z,19Z)) (SMP0079735); Cardiolipin Biosynthesis CL(18:2(9Z,12Z)/22:5(7Z,10Z,13Z,16Z,19Z)/22:6(4Z,7Z,10Z,13Z,16Z,19Z)/22:6(4Z,7Z,10Z,13Z,16Z,19Z)) (SMP0079736); Cardiolipin Biosynthesis CL(18:2(9Z,12Z)/22:6(4Z,7Z,10Z,13Z,16Z,19Z)/18:2(9Z,12Z)/22:6(4Z,7Z,10Z,13Z,16Z,19Z)) (SMP0079737); Cardiolipin Biosynthesis CL(18:2(9Z,12Z)/22:6(4Z,7Z,10Z,13Z,16Z,19Z)/20:4(5Z,8Z,11Z,14Z)/18:2(9Z,12Z)) (SMP0079738); Cardiolipin Biosynthesis CL(18:2(9Z,12Z)/22:6(4Z,7Z,10Z,13Z,16Z,19Z)/20:4(5Z,8Z,11Z,14Z)/20:4(5Z,8Z,11Z,14Z)) (SMP0079739); Cardiolipin Biosynthesis CL(18:2(9Z,12Z)/22:6(4Z,7Z,10Z,13Z,16Z,19Z)/20:4(5Z,8Z,11Z,14Z)/22:6(4Z,7Z,10Z,13Z,16Z,19Z)) (SMP0079740); Cardiolipin Biosynthesis CL(18:2(9Z,12Z)/22:6(4Z,7Z,10Z,13Z,16Z,19Z)/22:5(4Z,7Z,10Z,13Z,16Z)/18:2(9Z,12Z)) (SMP0079741); Cardiolipin Biosynthesis CL(18:2(9Z,12Z)/22:6(4Z,7Z,10Z,13Z,16Z,19Z)/22:5(4Z,7Z,10Z,13Z,16Z)/22:5(4Z,7Z,10Z,13Z,16Z)) (SMP0079742); Cardiolipin Biosynthesis CL(18:2(9Z,12Z)/22:6(4Z,7Z,10Z,13Z,16Z,19Z)/22:5(4Z,7Z,10Z,13Z,16Z)/22:5(7Z,10Z,13Z,16Z,19Z)) (SMP0079743); Cardiolipin Biosynthesis CL(18:2(9Z,12Z)/22:6(4Z,7Z,10Z,13Z,16Z,19Z)/22:5(4Z,7Z,10Z,13Z,16Z)/22:6(4Z,7Z,10Z,13Z,16Z,19Z)) (SMP0079744); Cardiolipin Biosynthesis CL(18:2(9Z,12Z)/22:6(4Z,7Z,10Z,13Z,16Z,19Z)/22:5(7Z,10Z,13Z,16Z,19Z)/18:2(9Z,12Z)) (SMP0079745); Cardiolipin Biosynthesis CL(18:2(9Z,12Z)/22:6(4Z,7Z,10Z,13Z,16Z,19Z)/22:5(7Z,10Z,13Z,16Z,19Z)/22:5(4Z,7Z,10Z,13Z,16Z)) (SMP0079746); Cardiolipin Biosynthesis CL(18:2(9Z,12Z)/22:6(4Z,7Z,10Z,13Z,16Z,19Z)/22:5(7Z,10Z,13Z,16Z,19Z)/22:5(7Z,10Z,13Z,16Z,19Z)) (SMP0079747); Cardiolipin Biosynthesis CL(18:2(9Z,12Z)/22:6(4Z,7Z,10Z,13Z,16Z,19Z)/22:5(7Z,10Z,13Z,16Z,19Z)/22:6(4Z,7Z,10Z,13Z,16Z,19Z)) (SMP0079748); Cardiolipin Biosynthesis CL(18:2(9Z,12Z)/22:6(4Z,7Z,10Z,13Z,16Z,19Z)/22:6(4Z,7Z,10Z,13Z,16Z,19Z)/16:0) (SMP0079749); Cardiolipin Biosynthesis CL(18:2(9Z,12Z)/22:6(4Z,7Z,10Z,13Z,16Z,19Z)/22:6(4Z,7Z,10Z,13Z,16Z,19Z)/16:1(9Z)) (SMP0079750); Cardiolipin Biosynthesis CL(18:2(9Z,12Z)/22:6(4Z,7Z,10Z,13Z,16Z,19Z)/22:6(4Z,7Z,10Z,13Z,16Z,19Z)/18:0) (SMP0079751); Cardiolipin Biosynthesis CL(18:2(9Z,12Z)/22:6(4Z,7Z,10Z,13Z,16Z,19Z)/22:6(4Z,7Z,10Z,13Z,16Z,19Z)/18:1(11Z)) (SMP0079752); Cardiolipin Biosynthesis CL(18:2(9Z,12Z)/22:6(4Z,7Z,10Z,13Z,16Z,19Z)/22:6(4Z,7Z,10Z,13Z,16Z,19Z)/18:1(9Z)) (SMP0079753); Cardiolipin Biosynthesis CL(18:2(9Z,12Z)/22:6(4Z,7Z,10Z,13Z,16Z,19Z)/22:6(4Z,7Z,10Z,13Z,16Z,19Z)/18:2(9Z,12Z)) (SMP0079754); Cardiolipin Biosynthesis CL(18:2(9Z,12Z)/22:6(4Z,7Z,10Z,13Z,16Z,19Z)/22:6(4Z,7Z,10Z,13Z,16Z,19Z)/20:4(5Z,8Z,11Z,14Z)) (SMP0079755); Cardiolipin Biosynthesis CL(18:2(9Z,12Z)/22:6(4Z,7Z,10Z,13Z,16Z,19Z)/22:6(4Z,7Z,10Z,13Z,16Z,19Z)/22:5(4Z,7Z,10Z,13Z,16Z)) (SMP0079756); Cardiolipin Biosynthesis CL(18:2(9Z,12Z)/22:6(4Z,7Z,10Z,13Z,16Z,19Z)/22:6(4Z,7Z,10Z,13Z,16Z,19Z)/22:5(7Z,10Z,13Z,16Z,19Z)) (SMP0079757); Cardiolipin Biosynthesis CL(18:2(9Z,12Z)/22:6(4Z,7Z,10Z,13Z,16Z,19Z)/22:6(4Z,7Z,10Z,13Z,16Z,19Z)/22:6(4Z,7Z,10Z,13Z,16Z,19Z)) (SMP0079758); Cardiolipin Biosynthesis CL(20:1(11Z)/18:2(9Z,12Z)/18:1(11Z)/18:1(11Z)) (SMP0079759); Cardiolipin Biosynthesis CL(20:1(11Z)/18:2(9Z,12Z)/18:1(11Z)/18:1(9Z)) (SMP0079760); Cardiolipin Biosynthesis CL(20:1(11Z)/18:2(9Z,12Z)/18:1(9Z)/18:1(11Z)) (SMP0079761); Cardiolipin Biosynthesis CL(20:1(11Z)/18:2(9Z,12Z)/18:1(9Z)/18:1(9Z)) (SMP0079762); Cardiolipin Biosynthesis CL(20:1(11Z)/18:2(9Z,12Z)/18:2(9Z,12Z)/18:1(11Z)) (SMP0079763); Cardiolipin Biosynthesis CL(20:1(11Z)/18:2(9Z,12Z)/18:2(9Z,12Z)/18:1(9Z)) (SMP0079764); Cardiolipin Biosynthesis CL(20:2(11Z,14Z)/18:2(9Z,12Z)/18:2(9Z,12Z)/18:1(11Z)) (SMP0079765); Cardiolipin Biosynthesis CL(20:2(11Z,14Z)/18:2(9Z,12Z)/18:2(9Z,12Z)/18:1(9Z)) (SMP0079766); Cardiolipin Biosynthesis CL(20:2(11Z,14Z)/18:2(9Z,12Z)/18:2(9Z,12Z)/18:2(9Z,12Z)) (SMP0079767); Cardiolipin Biosynthesis CL(20:3(5Z,8Z,11Z)/18:2(9Z,12Z)/18:2(9Z,12Z)/18:2(9Z,12Z)) (SMP0079768); Cardiolipin Biosynthesis CL(20:3(5Z,8Z,11Z)/20:3(5Z,8Z,11Z)/18:2(9Z,12Z)/18:2(9Z,12Z)) (SMP0079769); Cardiolipin Biosynthesis CL(20:3(5Z,8Z,11Z)/20:3(8Z,11Z,14Z)/18:2(9Z,12Z)/18:2(9Z,12Z)) (SMP0079770); Cardiolipin Biosynthesis CL(20:3(8Z,11Z,14Z)/18:2(9Z,12Z)/18:2(9Z,12Z)/18:2(9Z,12Z)) (SMP0079771); Cardiolipin Biosynthesis CL(20:3(8Z,11Z,14Z)/20:3(5Z,8Z,11Z)/18:2(9Z,12Z)/18:2(9Z,12Z)) (SMP0079772); Cardiolipin Biosynthesis CL(20:3(8Z,11Z,14Z)/20:3(8Z,11Z,14Z)/18:2(9Z,12Z)/18:2(9Z,12Z)) (SMP0079773); Cardiolipin Biosynthesis CL(20:4(5Z,8Z,11Z,14Z)/16:0/20:4(5Z,8Z,11Z,14Z)/16:0) (SMP0079774); Cardiolipin Biosynthesis CL(20:4(5Z,8Z,11Z,14Z)/16:0/20:4(5Z,8Z,11Z,14Z)/16:1(9Z)) (SMP0079775); Cardiolipin Biosynthesis CL(20:4(5Z,8Z,11Z,14Z)/16:0/20:4(5Z,8Z,11Z,14Z)/18:0) (SMP0079776); Cardiolipin Biosynthesis CL(20:4(5Z,8Z,11Z,14Z)/16:0/20:4(5Z,8Z,11Z,14Z)/18:1(11Z)) (SMP0079777); Cardiolipin Biosynthesis CL(20:4(5Z,8Z,11Z,14Z)/16:0/20:4(5Z,8Z,11Z,14Z)/18:1(9Z)) (SMP0079778); Cardiolipin Biosynthesis CL(20:4(5Z,8Z,11Z,14Z)/16:0/20:4(5Z,8Z,11Z,14Z)/18:2(9Z,12Z)) (SMP0079779); Cardiolipin Biosynthesis CL(20:4(5Z,8Z,11Z,14Z)/16:0/20:4(5Z,8Z,11Z,14Z)/20:4(5Z,8Z,11Z,14Z)) (SMP0079780); Cardiolipin Biosynthesis CL(20:4(5Z,8Z,11Z,14Z)/16:0/20:4(5Z,8Z,11Z,14Z)/22:5(4Z,7Z,10Z,13Z,16Z)) (SMP0079781); Cardiolipin Biosynthesis CL(20:4(5Z,8Z,11Z,14Z)/16:0/20:4(5Z,8Z,11Z,14Z)/22:5(7Z,10Z,13Z,16Z,19Z)) (SMP0079782); Cardiolipin Biosynthesis CL(20:4(5Z,8Z,11Z,14Z)/16:0/20:4(5Z,8Z,11Z,14Z)/22:6(4Z,7Z,10Z,13Z,16Z,19Z)) (SMP0079783); Cardiolipin Biosynthesis CL(20:4(5Z,8Z,11Z,14Z)/16:0/22:5(4Z,7Z,10Z,13Z,16Z)/16:0) (SMP0079784); Cardiolipin Biosynthesis CL(20:4(5Z,8Z,11Z,14Z)/16:0/22:5(4Z,7Z,10Z,13Z,16Z)/20:4(5Z,8Z,11Z,14Z)) (SMP0079785); Cardiolipin Biosynthesis CL(20:4(5Z,8Z,11Z,14Z)/16:0/22:5(4Z,7Z,10Z,13Z,16Z)/22:5(4Z,7Z,10Z,13Z,16Z)) (SMP0079786); Cardiolipin Biosynthesis CL(20:4(5Z,8Z,11Z,14Z)/16:0/22:5(4Z,7Z,10Z,13Z,16Z)/22:5(7Z,10Z,13Z,16Z,19Z)) (SMP0079787); Cardiolipin Biosynthesis CL(20:4(5Z,8Z,11Z,14Z)/16:0/22:5(7Z,10Z,13Z,16Z,19Z)/16:0) (SMP0079788); Cardiolipin Biosynthesis CL(20:4(5Z,8Z,11Z,14Z)/16:0/22:5(7Z,10Z,13Z,16Z,19Z)/20:4(5Z,8Z,11Z,14Z)) (SMP0079789); Cardiolipin Biosynthesis CL(20:4(5Z,8Z,11Z,14Z)/16:0/22:5(7Z,10Z,13Z,16Z,19Z)/22:5(4Z,7Z,10Z,13Z,16Z)) (SMP0079790); Cardiolipin Biosynthesis CL(20:4(5Z,8Z,11Z,14Z)/16:0/22:5(7Z,10Z,13Z,16Z,19Z)/22:5(7Z,10Z,13Z,16Z,19Z)) (SMP0079791); Cardiolipin Biosynthesis CL(20:4(5Z,8Z,11Z,14Z)/16:0/22:6(4Z,7Z,10Z,13Z,16Z,19Z)/16:0) (SMP0079792); Cardiolipin Biosynthesis CL(20:4(5Z,8Z,11Z,14Z)/16:0/22:6(4Z,7Z,10Z,13Z,16Z,19Z)/20:4(5Z,8Z,11Z,14Z)) (SMP0079793); Cardiolipin Biosynthesis CL(20:4(5Z,8Z,11Z,14Z)/16:0/22:6(4Z,7Z,10Z,13Z,16Z,19Z)/22:6(4Z,7Z,10Z,13Z,16Z,19Z)) (SMP0079794); Cardiolipin Biosynthesis CL(20:4(5Z,8Z,11Z,14Z)/16:1(9Z)/20:4(5Z,8Z,11Z,14Z)/16:1(9Z)) (SMP0079795); Cardiolipin Biosynthesis CL(20:4(5Z,8Z,11Z,14Z)/16:1(9Z)/20:4(5Z,8Z,11Z,14Z)/18:1(11Z)) (SMP0079796); Cardiolipin Biosynthesis CL(20:4(5Z,8Z,11Z,14Z)/16:1(9Z)/20:4(5Z,8Z,11Z,14Z)/18:1(9Z)) (SMP0079797); Cardiolipin Biosynthesis CL(20:4(5Z,8Z,11Z,14Z)/16:1(9Z)/20:4(5Z,8Z,11Z,14Z)/18:2(9Z,12Z)) (SMP0079798); Cardiolipin Biosynthesis CL(20:4(5Z,8Z,11Z,14Z)/16:1(9Z)/20:4(5Z,8Z,11Z,14Z)/20:4(5Z,8Z,11Z,14Z)) (SMP0079799); Cardiolipin Biosynthesis CL(20:4(5Z,8Z,11Z,14Z)/16:1(9Z)/20:4(5Z,8Z,11Z,14Z)/22:5(4Z,7Z,10Z,13Z,16Z)) (SMP0079800); Cardiolipin Biosynthesis CL(20:4(5Z,8Z,11Z,14Z)/16:1(9Z)/20:4(5Z,8Z,11Z,14Z)/22:5(7Z,10Z,13Z,16Z,19Z)) (SMP0079801); Cardiolipin Biosynthesis CL(20:4(5Z,8Z,11Z,14Z)/16:1(9Z)/20:4(5Z,8Z,11Z,14Z)/22:6(4Z,7Z,10Z,13Z,16Z,19Z)) (SMP0079802); Cardiolipin Biosynthesis CL(20:4(5Z,8Z,11Z,14Z)/16:1(9Z)/22:5(4Z,7Z,10Z,13Z,16Z)/16:1(9Z)) (SMP0079803); Cardiolipin Biosynthesis CL(20:4(5Z,8Z,11Z,14Z)/16:1(9Z)/22:5(4Z,7Z,10Z,13Z,16Z)/20:4(5Z,8Z,11Z,14Z)) (SMP0079804); Cardiolipin Biosynthesis CL(20:4(5Z,8Z,11Z,14Z)/16:1(9Z)/22:5(4Z,7Z,10Z,13Z,16Z)/22:5(4Z,7Z,10Z,13Z,16Z)) (SMP0079805); Cardiolipin Biosynthesis CL(20:4(5Z,8Z,11Z,14Z)/16:1(9Z)/22:5(4Z,7Z,10Z,13Z,16Z)/22:5(7Z,10Z,13Z,16Z,19Z)) (SMP0079806); Cardiolipin Biosynthesis CL(20:4(5Z,8Z,11Z,14Z)/16:1(9Z)/22:5(7Z,10Z,13Z,16Z,19Z)/16:1(9Z)) (SMP0079807); Cardiolipin Biosynthesis CL(20:4(5Z,8Z,11Z,14Z)/16:1(9Z)/22:5(7Z,10Z,13Z,16Z,19Z)/20:4(5Z,8Z,11Z,14Z)) (SMP0079808); Cardiolipin Biosynthesis CL(20:4(5Z,8Z,11Z,14Z)/16:1(9Z)/22:5(7Z,10Z,13Z,16Z,19Z)/22:5(4Z,7Z,10Z,13Z,16Z)) (SMP0079809); Cardiolipin Biosynthesis CL(20:4(5Z,8Z,11Z,14Z)/16:1(9Z)/22:5(7Z,10Z,13Z,16Z,19Z)/22:5(7Z,10Z,13Z,16Z,19Z)) (SMP0079810); Cardiolipin Biosynthesis CL(20:4(5Z,8Z,11Z,14Z)/16:1(9Z)/22:6(4Z,7Z,10Z,13Z,16Z,19Z)/16:1(9Z)) (SMP0079811); Cardiolipin Biosynthesis CL(20:4(5Z,8Z,11Z,14Z)/16:1(9Z)/22:6(4Z,7Z,10Z,13Z,16Z,19Z)/20:4(5Z,8Z,11Z,14Z)) (SMP0079812); Cardiolipin Biosynthesis CL(20:4(5Z,8Z,11Z,14Z)/16:1(9Z)/22:6(4Z,7Z,10Z,13Z,16Z,19Z)/22:6(4Z,7Z,10Z,13Z,16Z,19Z)) (SMP0079813); Cardiolipin Biosynthesis CL(20:4(5Z,8Z,11Z,14Z)/18:0/20:4(5Z,8Z,11Z,14Z)/16:1(9Z)) (SMP0079814); Cardiolipin Biosynthesis CL(20:4(5Z,8Z,11Z,14Z)/18:0/20:4(5Z,8Z,11Z,14Z)/18:0) (SMP0079815); Cardiolipin Biosynthesis CL(20:4(5Z,8Z,11Z,14Z)/18:0/20:4(5Z,8Z,11Z,14Z)/18:1(11Z)) (SMP0079816); Cardiolipin Biosynthesis CL(20:4(5Z,8Z,11Z,14Z)/18:0/20:4(5Z,8Z,11Z,14Z)/18:1(9Z)) (SMP0079817); Cardiolipin Biosynthesis CL(20:4(5Z,8Z,11Z,14Z)/18:0/20:4(5Z,8Z,11Z,14Z)/18:2(9Z,12Z)) (SMP0079818); Cardiolipin Biosynthesis CL(20:4(5Z,8Z,11Z,14Z)/18:0/20:4(5Z,8Z,11Z,14Z)/20:4(5Z,8Z,11Z,14Z)) (SMP0079819); Cardiolipin Biosynthesis CL(20:4(5Z,8Z,11Z,14Z)/18:0/20:4(5Z,8Z,11Z,14Z)/22:5(4Z,7Z,10Z,13Z,16Z)) (SMP0079820); Cardiolipin Biosynthesis CL(20:4(5Z,8Z,11Z,14Z)/18:0/20:4(5Z,8Z,11Z,14Z)/22:5(7Z,10Z,13Z,16Z,19Z)) (SMP0079821); Cardiolipin Biosynthesis CL(20:4(5Z,8Z,11Z,14Z)/18:0/20:4(5Z,8Z,11Z,14Z)/22:6(4Z,7Z,10Z,13Z,16Z,19Z)) (SMP0079822); Cardiolipin Biosynthesis CL(20:4(5Z,8Z,11Z,14Z)/18:0/22:5(4Z,7Z,10Z,13Z,16Z)/18:0) (SMP0079823); Cardiolipin Biosynthesis CL(20:4(5Z,8Z,11Z,14Z)/18:0/22:5(4Z,7Z,10Z,13Z,16Z)/20:4(5Z,8Z,11Z,14Z)) (SMP0079824); Cardiolipin Biosynthesis CL(20:4(5Z,8Z,11Z,14Z)/18:0/22:5(4Z,7Z,10Z,13Z,16Z)/22:5(4Z,7Z,10Z,13Z,16Z)) (SMP0079825); Cardiolipin Biosynthesis CL(20:4(5Z,8Z,11Z,14Z)/18:0/22:5(4Z,7Z,10Z,13Z,16Z)/22:5(7Z,10Z,13Z,16Z,19Z)) (SMP0079826); Cardiolipin Biosynthesis CL(20:4(5Z,8Z,11Z,14Z)/18:0/22:5(7Z,10Z,13Z,16Z,19Z)/18:0) (SMP0079827); Cardiolipin Biosynthesis CL(20:4(5Z,8Z,11Z,14Z)/18:0/22:5(7Z,10Z,13Z,16Z,19Z)/20:4(5Z,8Z,11Z,14Z)) (SMP0079828); Cardiolipin Biosynthesis CL(20:4(5Z,8Z,11Z,14Z)/18:0/22:5(7Z,10Z,13Z,16Z,19Z)/22:5(4Z,7Z,10Z,13Z,16Z)) (SMP0079829); Cardiolipin Biosynthesis CL(20:4(5Z,8Z,11Z,14Z)/18:0/22:5(7Z,10Z,13Z,16Z,19Z)/22:5(7Z,10Z,13Z,16Z,19Z)) (SMP0079830); Cardiolipin Biosynthesis CL(20:4(5Z,8Z,11Z,14Z)/18:0/22:6(4Z,7Z,10Z,13Z,16Z,19Z)/18:0) (SMP0079831); Cardiolipin Biosynthesis CL(20:4(5Z,8Z,11Z,14Z)/18:0/22:6(4Z,7Z,10Z,13Z,16Z,19Z)/20:4(5Z,8Z,11Z,14Z)) (SMP0079832); Cardiolipin Biosynthesis CL(20:4(5Z,8Z,11Z,14Z)/18:0/22:6(4Z,7Z,10Z,13Z,16Z,19Z)/22:6(4Z,7Z,10Z,13Z,16Z,19Z)) (SMP0079833); Cardiolipin Biosynthesis CL(20:4(5Z,8Z,11Z,14Z)/18:1(11Z)/20:4(5Z,8Z,11Z,14Z)/18:1(11Z)) (SMP0079834); Cardiolipin Biosynthesis CL(20:4(5Z,8Z,11Z,14Z)/18:1(11Z)/20:4(5Z,8Z,11Z,14Z)/18:1(9Z)) (SMP0079835); Cardiolipin Biosynthesis CL(20:4(5Z,8Z,11Z,14Z)/18:1(11Z)/20:4(5Z,8Z,11Z,14Z)/18:2(9Z,12Z)) (SMP0079836); Cardiolipin Biosynthesis CL(20:4(5Z,8Z,11Z,14Z)/18:1(11Z)/20:4(5Z,8Z,11Z,14Z)/20:4(5Z,8Z,11Z,14Z)) (SMP0079837); Cardiolipin Biosynthesis CL(20:4(5Z,8Z,11Z,14Z)/18:1(11Z)/20:4(5Z,8Z,11Z,14Z)/22:5(4Z,7Z,10Z,13Z,16Z)) (SMP0079838); Cardiolipin Biosynthesis CL(20:4(5Z,8Z,11Z,14Z)/18:1(11Z)/20:4(5Z,8Z,11Z,14Z)/22:5(7Z,10Z,13Z,16Z,19Z)) (SMP0079839); Cardiolipin Biosynthesis CL(20:4(5Z,8Z,11Z,14Z)/18:1(11Z)/20:4(5Z,8Z,11Z,14Z)/22:6(4Z,7Z,10Z,13Z,16Z,19Z)) (SMP0079840); Cardiolipin Biosynthesis CL(20:4(5Z,8Z,11Z,14Z)/18:1(11Z)/22:5(4Z,7Z,10Z,13Z,16Z)/18:1(11Z)) (SMP0079841); Cardiolipin Biosynthesis CL(20:4(5Z,8Z,11Z,14Z)/18:1(11Z)/22:5(4Z,7Z,10Z,13Z,16Z)/18:1(9Z)) (SMP0079842); Cardiolipin Biosynthesis CL(20:4(5Z,8Z,11Z,14Z)/18:1(11Z)/22:5(4Z,7Z,10Z,13Z,16Z)/20:4(5Z,8Z,11Z,14Z)) (SMP0079843); Cardiolipin Biosynthesis CL(20:4(5Z,8Z,11Z,14Z)/18:1(11Z)/22:5(4Z,7Z,10Z,13Z,16Z)/22:5(4Z,7Z,10Z,13Z,16Z)) (SMP0079844); Cardiolipin Biosynthesis CL(20:4(5Z,8Z,11Z,14Z)/18:1(11Z)/22:5(4Z,7Z,10Z,13Z,16Z)/22:5(7Z,10Z,13Z,16Z,19Z)) (SMP0079845); Cardiolipin Biosynthesis CL(20:4(5Z,8Z,11Z,14Z)/18:1(11Z)/22:5(7Z,10Z,13Z,16Z,19Z)/18:1(11Z)) (SMP0079846); Cardiolipin Biosynthesis CL(20:4(5Z,8Z,11Z,14Z)/18:1(11Z)/22:5(7Z,10Z,13Z,16Z,19Z)/18:1(9Z)) (SMP0079847); Cardiolipin Biosynthesis CL(20:4(5Z,8Z,11Z,14Z)/18:1(11Z)/22:5(7Z,10Z,13Z,16Z,19Z)/20:4(5Z,8Z,11Z,14Z)) (SMP0079848); Cardiolipin Biosynthesis CL(20:4(5Z,8Z,11Z,14Z)/18:1(11Z)/22:5(7Z,10Z,13Z,16Z,19Z)/22:5(4Z,7Z,10Z,13Z,16Z)) (SMP0079849); Cardiolipin Biosynthesis CL(20:4(5Z,8Z,11Z,14Z)/18:1(11Z)/22:5(7Z,10Z,13Z,16Z,19Z)/22:5(7Z,10Z,13Z,16Z,19Z)) (SMP0079850); Cardiolipin Biosynthesis CL(20:4(5Z,8Z,11Z,14Z)/18:1(11Z)/22:6(4Z,7Z,10Z,13Z,16Z,19Z)/18:1(11Z)) (SMP0079851); Cardiolipin Biosynthesis CL(20:4(5Z,8Z,11Z,14Z)/18:1(11Z)/22:6(4Z,7Z,10Z,13Z,16Z,19Z)/18:1(9Z)) (SMP0079852); Cardiolipin Biosynthesis CL(20:4(5Z,8Z,11Z,14Z)/18:1(11Z)/22:6(4Z,7Z,10Z,13Z,16Z,19Z)/20:4(5Z,8Z,11Z,14Z)) (SMP0079853); Cardiolipin Biosynthesis CL(20:4(5Z,8Z,11Z,14Z)/18:1(11Z)/22:6(4Z,7Z,10Z,13Z,16Z,19Z)/22:6(4Z,7Z,10Z,13Z,16Z,19Z)) (SMP0079854); Cardiolipin Biosynthesis CL(20:4(5Z,8Z,11Z,14Z)/18:1(9Z)/20:4(5Z,8Z,11Z,14Z)/18:1(9Z)) (SMP0079855); Cardiolipin Biosynthesis CL(20:4(5Z,8Z,11Z,14Z)/18:1(9Z)/20:4(5Z,8Z,11Z,14Z)/18:2(9Z,12Z)) (SMP0079856); Cardiolipin Biosynthesis CL(20:4(5Z,8Z,11Z,14Z)/18:1(9Z)/20:4(5Z,8Z,11Z,14Z)/20:4(5Z,8Z,11Z,14Z)) (SMP0079857); Cardiolipin Biosynthesis CL(20:4(5Z,8Z,11Z,14Z)/18:1(9Z)/20:4(5Z,8Z,11Z,14Z)/22:5(4Z,7Z,10Z,13Z,16Z)) (SMP0079858); Cardiolipin Biosynthesis CL(20:4(5Z,8Z,11Z,14Z)/18:1(9Z)/20:4(5Z,8Z,11Z,14Z)/22:5(7Z,10Z,13Z,16Z,19Z)) (SMP0079859); Cardiolipin Biosynthesis CL(20:4(5Z,8Z,11Z,14Z)/18:1(9Z)/20:4(5Z,8Z,11Z,14Z)/22:6(4Z,7Z,10Z,13Z,16Z,19Z)) (SMP0079860); Cardiolipin Biosynthesis CL(20:4(5Z,8Z,11Z,14Z)/18:1(9Z)/22:5(4Z,7Z,10Z,13Z,16Z)/18:1(11Z)) (SMP0079861); Cardiolipin Biosynthesis CL(20:4(5Z,8Z,11Z,14Z)/18:1(9Z)/22:5(4Z,7Z,10Z,13Z,16Z)/18:1(9Z)) (SMP0079862); Cardiolipin Biosynthesis CL(20:4(5Z,8Z,11Z,14Z)/18:1(9Z)/22:5(4Z,7Z,10Z,13Z,16Z)/20:4(5Z,8Z,11Z,14Z)) (SMP0079863); Cardiolipin Biosynthesis CL(20:4(5Z,8Z,11Z,14Z)/18:1(9Z)/22:5(4Z,7Z,10Z,13Z,16Z)/22:5(4Z,7Z,10Z,13Z,16Z)) (SMP0079864); Cardiolipin Biosynthesis CL(20:4(5Z,8Z,11Z,14Z)/18:1(9Z)/22:5(4Z,7Z,10Z,13Z,16Z)/22:5(7Z,10Z,13Z,16Z,19Z)) (SMP0079865); Cardiolipin Biosynthesis CL(20:4(5Z,8Z,11Z,14Z)/18:1(9Z)/22:5(7Z,10Z,13Z,16Z,19Z)/18:1(11Z)) (SMP0079866); Cardiolipin Biosynthesis CL(20:4(5Z,8Z,11Z,14Z)/18:1(9Z)/22:5(7Z,10Z,13Z,16Z,19Z)/18:1(9Z)) (SMP0079867); Cardiolipin Biosynthesis CL(20:4(5Z,8Z,11Z,14Z)/18:1(9Z)/22:5(7Z,10Z,13Z,16Z,19Z)/20:4(5Z,8Z,11Z,14Z)) (SMP0079868); Cardiolipin Biosynthesis CL(20:4(5Z,8Z,11Z,14Z)/18:1(9Z)/22:5(7Z,10Z,13Z,16Z,19Z)/22:5(4Z,7Z,10Z,13Z,16Z)) (SMP0079869); Cardiolipin Biosynthesis CL(20:4(5Z,8Z,11Z,14Z)/18:1(9Z)/22:5(7Z,10Z,13Z,16Z,19Z)/22:5(7Z,10Z,13Z,16Z,19Z)) (SMP0079870); Cardiolipin Biosynthesis CL(20:4(5Z,8Z,11Z,14Z)/18:1(9Z)/22:6(4Z,7Z,10Z,13Z,16Z,19Z)/18:1(11Z)) (SMP0079871)